1 reaction in ModelSEED biochemistry, ordered through shared intermediates.

1. rxn46334 | unnamed reaction | O2 + 2 H+ + 2 Reduced-ferredoxins + 1-gamma-Linolenoyl-L-Phosphatidate <=> 2 H2O + 2 Oxidized-ferredoxins + 1-stearidonoyl-L-Phosphatidate

Name of this MetaCyc pathway: stearidonate biosynthesis (cyanobacteria)
Classes: Polyunsaturated Fatty Acid Biosynthesis; Unsaturated Fatty Acid Biosynthesis; Fatty Acid Biosynthesis; Fatty Acid and Lipid Biosynthesis
Contained in: superpathway of stearidonate biosynthesis (cyanobacteria)